OR4F6 (olfactory receptor, family 4, subfamily F, member 6)
Signalling relations curated in SPIKE. Organism: Homo sapiens.

Member of: Olfactory receptors-F4 (family)